trans-zeatin biosynthesis

Organism: Arabidopsis thaliana
Source: AraCyc PMN 17

Identifier: PWY-2681
Pathway class: Cytokinin Biosynthesis
Linked pathways: prenyl pyrophosphate -> mevalonate pathway I (eukaryotes and bacteria); trans-zeatin -> cytokinin-O-glucosides biosynthesis -> cytokinins 9-N-glucoside biosynthesis -> cytokinins 7-N-glucoside biosynthesis
References: PMID 14726522, 11479373, 11337393, 12231873, 402938, 4346747, 4311031, 809333, 11111046, 342386, 17287810, 15280363

Summary:
Supporting evidence for this pathway in Arabidopsis thaliana col: This pathway is on the list of Common Viridiplantae Pathways (CVP) generated for the COMET project, which includes pathways that are thought to be present in all or most Viridiplantae species including algae. All UPP pathways are automatically imported into databases regardless of Pathologic predictions. Summary from MetaCyc: General Background Cytokinins play important physiological roles in plants, from promotion of cell division, to release of lateral buds from apical dominance or delay of senescence. Although their biological activity, signal transduction and metabolism have long been studied, much remains to be uncovered of their genetics and biosynthesis [PMID 11337393]. The natural cytokinins are adenine derivatives and can be classified by the configuration of their N6-side chain as either isoprenoid or aromatic cytokinins. The most prevalent cytokinins by far are those with an unsaturated isoprenoid side chain, and in particular those with a trans-hydroxylated N6-side chain, such as trans-zeatin and its derivatives. In terms of biological activity, it would seem that, at least in the plant Arabidopsis thaliana, two cytokinin species: trans-zeatin (tZ) and N6-dimethylallyladenine (iP), are considered to be active forms. By contrast, cis-zeatin (cZ) exhibits only low or no activity in this plant. It has been suggested that cis-zeatin might contribute to the synthesis of trans-zeatin through interconversion by a zeatin cis-trans-isomerase [PMID 12231873]. The biosynthesis of cis-zeatin is described in cis-zeatin biosynthesis. Multiple routes have been proposed for the biosynthesis of trans-zeatin. One pathway is described here. A second, tRNA pathway has been proposed based on the discovery that some tRNA molecules contain an isopentenyl adenosine (iPA) residue at the site adjacent to the anticodon [PMID 402938]. The modification is catalyzed by an enzyme that has been identified in various organisms including Escherichia coli [PMID 4346747], Saccharomyces cerevisiae [PMID 4311031], Lactobacillus acidophilus [PMID 809333], Homo sapiens [PMID 11111046] and Zea mays [PMID 342386]. About This Pathway The pathway thought to produce the majority of de novo cytokinins utilizes prenyl pyrophosphate and AMP, ADP or ATP as substrates, and proceeds via the intermediate N6-prenyladenosine 5'-phosphate. The isopentenyl group of prenyl pyrophosphate is transferred to the N6 of AMP, ADP or ATP, resulting in the production of N6-prenyladenosine 5'-phosphate, N6-(Δ2-isopentenyl)-adenosine 5'-pyrophosphate and N6-(Δ2-isopentenyl)-adenosine 5'-triphosphate, respectively. These reactions are catalyzed by a single enzyme, Adenylate isopentenyltransferase 1, chloroplastic. In Arabidopsis thaliana seven IPT genes have been identified [PMID 11313355, 11479373, 12734720]. It has been shown that an enzyme encoded by the G-12015 gene removes the phosphoribosyl group from N6-prenyladenosine 5'-phosphate, producing N6-dimethylallyladenine, which can be converted to the active trans-zeatin by a single hydroxylation reaction [PMID 17287810]. In addition, another hydroxylase in known to act on N6-prenyladenosine 5'-phosphate, N6-(Δ2-isopentenyl)-adenosine 5'-pyrophosphate and N6-(Δ2-isopentenyl)-adenosine 5'-triphosphate, converting them to trans-zeatin ribosides [PMID 15280363]. Following the removal of the phosphate groups from the di- and tri-phosphate forms, the product, trans-zeatin riboside monophosphate, is converted to the active form by the G-12015-encoded phosphoribohydrolase [PMID 17287810]. Two possible sources exist for the prenyl group: the mevalonate pathway (MVA) and the methylerythritol phosphate pathway I (MEP). In Arabidopsis thaliana, the plastidic MEP pathway is at the origin of the trans-zeatin species, whereas the cis-zeatin derivatives use the cytosolic MVA pathway [PMID 14726522].

Reactions in order:
1. prenyl pyrophosphate + ATP => N6-(Δ2-isopentenyl)-adenosine 5'-triphosphate + pyrophosphate (EC 2.5.1.112; RXN-4303)
   enzyme: Adenylate isopentenyltransferase 7, mitochondrial, encoded by IPT7 (AT3G23630); located in mitochondrion; evidence: PMID 11479373, 14726522, 15356331
   enzyme: DMAPP:ATP/ADP isopentenyltransferase, encoded by IPT4 (AT4G24650)
   enzyme: DMAPP:ATP/ADP isopentenyltransferase, encoded by IPT1 (AT1G68460); evidence: PMID 11479373, 11313355, 14726522. Note: Although At-IPT1 has been shown to be able to use AMP as a substrate [PMID 11313355], it is thought to use ADP and ATP preferentially [PMID 11479373].
   enzyme: Adenylate isopentenyltransferase 3, chloroplastic, encoded by IPT3 (AT3G63110); located in plastid; evidence: PMID 11479373, 14726522, 15998742. Note: Over-expression of the IPT3 gene in Arabidopsis causes an increase in the production of N6-prenyladenosine 5'-phosphate (iPRMP) [PMID 15998742].
   enzyme: DMAPP:ATP/ADP isopentenyltransferase, encoded by IPT5 (AT5G19040); evidence: PMID 14726522, 11313355, 11479373
   enzyme: Adenylate isopentenyltransferase 8, chloroplastic, encoded by IPT8 (AT3G19160); evidence: PMID 11313355
   enzyme: adenylate dimethylallyltransferase (ADP/ATP-dependent), encoded by AT1G25410
2. N6-(Δ2-isopentenyl)-adenosine 5'-triphosphate + dioxygen + a reduced [NADPH-hemoprotein reductase] => trans-zeatin riboside triphosphate + an oxidized [NADPH-hemoprotein reductase] + H2O (EC 1.14.14; RXN-4304)
   enzyme: cytokinin trans-hydroxylase, encoded by CYP735A2 (AT1G67110), CYP735A1 (AT5G38450); evidence: PMID 15280363
3. trans-zeatin riboside triphosphate + H2O => 2 H+ + trans-zeatin riboside pyrophosphate + phosphate (RXN-4310)
   no enzyme is linked to this step in the database
4. prenyl pyrophosphate + ADP => N6-(Δ2-isopentenyl)-adenosine 5'-pyrophosphate + pyrophosphate (EC 2.5.1.112; RXN-4305)
   enzyme: Adenylate isopentenyltransferase 7, mitochondrial, encoded by IPT7 (AT3G23630); located in mitochondrion; evidence: PMID 11479373, 14726522, 15356331
   enzyme: DMAPP:ATP/ADP isopentenyltransferase, encoded by IPT4 (AT4G24650)
   enzyme: DMAPP:ATP/ADP isopentenyltransferase, encoded by IPT1 (AT1G68460); evidence: PMID 11479373, 11313355, 14726522. Note: Although At-IPT1 has been shown to be able to use AMP as a substrate [PMID 11313355], it is thought to use ADP and ATP preferentially [PMID 11479373].
   enzyme: Adenylate isopentenyltransferase 3, chloroplastic, encoded by IPT3 (AT3G63110); located in plastid; evidence: PMID 11479373, 14726522, 15998742. Note: Over-expression of the IPT3 gene in Arabidopsis causes an increase in the production of N6-prenyladenosine 5'-phosphate (iPRMP) [PMID 15998742].
   enzyme: DMAPP:ATP/ADP isopentenyltransferase, encoded by IPT5 (AT5G19040); evidence: PMID 14726522, 11313355, 11479373
   enzyme: Adenylate isopentenyltransferase 8, chloroplastic, encoded by IPT8 (AT3G19160); evidence: PMID 11313355
   enzyme: adenylate dimethylallyltransferase (ADP/ATP-dependent), encoded by AT1G25410
5. N6-(Δ2-isopentenyl)-adenosine 5'-pyrophosphate + dioxygen + a reduced [NADPH-hemoprotein reductase] => trans-zeatin riboside pyrophosphate + an oxidized [NADPH-hemoprotein reductase] + H2O (EC 1.14.14; RXN-4306)
   enzyme: cytokinin trans-hydroxylase, encoded by CYP735A1 (AT5G38450); evidence: PMID 15280363
6. trans-zeatin riboside pyrophosphate + H2O => H+ + trans-zeatin riboside monophosphate + phosphate (RXN-4312)
   no enzyme is linked to this step in the database
   follows step 3
7. prenyl pyrophosphate + AMP => N6-prenyladenosine 5'-phosphate + pyrophosphate (EC 2.5.1.27; RXN-4307)
   enzyme: DMAPP:AMP isopentenyltransferase, encoded by IPT7 (AT3G23630); located in mitochondrion; evidence: PMID 11479373, 14726522, 15356331
   enzyme: Adenylate isopentenyltransferase 4, encoded by IPT4 (AT4G24650)
   enzyme: DMAPP:AMP isopentenyltransferase, encoded by IPT1 (AT1G68460); evidence: PMID 11479373, 11313355, 14726522. Note: Although At-IPT1 has been shown to be able to use AMP as a substrate [PMID 11313355], it is thought to use ADP and ATP preferentially [PMID 11479373].
   enzyme: DMAPP:AMP isopentenyltransferase, encoded by IPT3 (AT3G63110); located in plastid; evidence: PMID 11479373, 14726522, 15998742. Note: Over-expression of the IPT3 gene in Arabidopsis causes an increase in the production of N6-prenyladenosine 5'-phosphate (iPRMP) [PMID 15998742].
   enzyme: Adenylate isopentenyltransferase 5, chloroplastic, encoded by IPT5 (AT5G19040); evidence: PMID 14726522, 11313355, 11479373
   enzyme: DMAPP:AMP isopentenyltransferase, encoded by IPT8 (AT3G19160); evidence: PMID 11313355
   enzyme: adenylate dimethylallyltransferase (AMP-dependent), encoded by AT1G25410
8. N6-prenyladenosine 5'-phosphate + dioxygen + a reduced [NADPH-hemoprotein reductase] => trans-zeatin riboside monophosphate + an oxidized [NADPH-hemoprotein reductase] + H2O (EC 1.14.14; RXN-4308)
   enzyme: cytokinin trans-hydroxylase, encoded by CYP735A2 (AT1G67110), CYP735A1 (AT5G38450); evidence: PMID 15280363
9. trans-zeatin riboside monophosphate + H2O => trans-zeatin + D-ribofuranose 5-phosphate (RXN-4314)
   no enzyme is linked to this step in the database
   follows step 6
10. N6-prenyladenosine 5'-phosphate + H2O => D-ribofuranose 5-phosphate + N6-dimethylallyladenine (EC 3.2.2; RXN-4313)
   no enzyme is linked to this step in the database
   follows step 7
11. N6-dimethylallyladenine + H2O + an oxidized electron acceptor => trans-zeatin + a reduced electron acceptor (RXN-4317)
   no enzyme is linked to this step in the database

Genes (19): IPT7, IPT4, IPT1, IPT3, IPT5, IPT8, IPT6, CYP735A2, CYP735A1, CYP715A1, LOG2, LOG1, LOG5, LOG4, LOG8, LOG6, LOG3, LOG7, LOG9
